Pathway figure: Main pathways of inflammation mediated by the immune system and possible polysaccharide signaling mechanisms that contribute to the immunosuppression of pro-inflammatory substances production pathways
Paper: Polysaccharides obtained from natural edible sources and their role in modulating the immune system: Biologically active potential that can be exploited against COVID-19. Jhonatas Rodrigues Barbosa, et al. Trends Food Sci Technol. 2021 Jan 4 ;108:223-235. PMC7781518, F3
Possible Homo sapiens genes, matched automatically to the figure's text: AIMP2, IRF6, MYD88, TLR1, TLR2, TLR3, TLR4, TLR5, TLR6, TLR7, TLR8, TLR9, TLR10, CD40, ARHGEF7, ASCC1, H3P40, RELA, SYT1, GORASP1, WNK1, NOS2, ISYNA1, MAPK1, MAPK3, MAPK11, MAPK12, MAPK13, MAPK14, MAPK8, MAPK9, MAPK10, CRK, GRAP2, AHSA1, POLDIP2

Caption: Main pathways of inflammation mediated by the immune system and possible polysaccharide signaling mechanisms that contribute to the immunosuppression of pro-inflammatory substances production pathways. A) Direct route mediated by mitochondria; B) MyD88 protein signaling pathway; C) MAPK protein signaling pathway. In addition, the main polysaccharide-mediated immunosuppression pathways are shown with red arrows. (For interpretation of the references to color in this figure legend, the reader is referred to the Web version of this article.)
